Reactions of EC class 1.1.1 outside named pathways (BKMS-react) (part 1 of 4)

1. sulcatol + NAD+ = sulcatone + NADH + H+
   enzyme: sulcatone reductase (EC 1.1.1.260)
   note: natural substrates
   ids: KEGG R05678; MetaCyc 1.1.1.260-RXN; BRENDA BR22611
2. 1,5-anhydro-D-glucitol + NADP+ = 1,5-anhydro-D-fructose + NADPH + H+
   enzyme: 1,5-anhydro-D-fructose reductase (EC 1.1.1.263)
   note: natural substrates
   ids: KEGG R05682; MetaCyc 1.1.1.263-RXN; SABIO-RK 12155; BRENDA BR22614
3. 10-hydroxydecanoate + NAD+ = 10-oxodecanoate + NADH + H+
   enzyme: omega-hydroxydecanoate dehydrogenase (EC 1.1.1.66)
   note: natural substrates
   ids: KEGG R03886; MetaCyc OMEGA-HYDROXYDECANOATE-DEHYDROGENASE-RXN; BRENDA BR22615
4. 3-methylbutanol + NADP+ = 3-methylbutanal + NADPH + H+
   enzyme: alcohol dehydrogenase (EC 1.1.1.1); carbonyl reductase (NADPH) (EC 1.1.1.184); alcohol dehydrogenase (NADP+) (EC 1.1.1.2); aldose reductase (EC 1.1.1.21); 3-methylbutanal reductase (EC 1.1.1.265); methylglyoxal reductase (NADPH) (EC 1.1.1.283); glycerol dehydrogenase (NADP+) (EC 1.1.1.72)
   note: see R05685 (NADH); natural substrates
   ids: KEGG R05686; MetaCyc 1.1.1.265-RXN; SABIO-RK 5282; BRENDA BR26045
5. 1-palmitoylglycerol 3-phosphate + NADP+ = palmitoylglycerone phosphate + NADPH + H+
   enzyme: acylglycerone-phosphate reductase (EC 1.1.1.101)
   note: natural substrates
   ids: KEGG R03357; MetaCyc ACYLGLYCERONE-PHOSPHATE-REDUCTASE-RXN; SABIO-RK 3164; BRENDA BR29167
6. cis-4-hydroxy-L-proline + NAD+ = 4-oxo-L-proline + NADH + H+
   enzyme: 4-oxoproline reductase (EC 1.1.1.104)
   note: natural substrates
   ids: KEGG R07146; MetaCyc 4-OXOPROLINE-REDUCTASE-RXN; BRENDA BR29170
7. indan-1-ol + NADP+ = indanone + NADPH + H+
   enzyme: indanol dehydrogenase (EC 1.1.1.112); carbonyl reductase (NADPH) (EC 1.1.1.184); 3alpha-hydroxysteroid 3-dehydrogenase (Re-specific) (EC 1.1.1.213); morphine 6-dehydrogenase (EC 1.1.1.218); 3alpha-hydroxysteroid 3-dehydrogenase (Si-specific) (EC 1.1.1.50); testosterone 17beta-dehydrogenase (NADP+) (EC 1.1.1.64)
   note: NAD+ (see R03582); natural substrates
   ids: KEGG R03583; MetaCyc INDANOL-DEHYDROGENASE-RXN; SABIO-RK 3366; BRENDA BR29178
8. indan-1-ol + NAD+ = indanone + NADH + H+
   enzyme: alcohol dehydrogenase (EC 1.1.1.1); indanol dehydrogenase (EC 1.1.1.112); carbonyl reductase (NADPH) (EC 1.1.1.184); (S)-specific secondary alcohol dehydrogenase (EC 1.1.1.B3)
   note: NADP+ (see R03583); natural substrates
   ids: KEGG R03582; MetaCyc INDANOL-DEHYDROGENASE-RXN_WOP; SABIO-RK 3365; BRENDA BR29178_WOP
9. D-apiitol + NAD+ = D-apiose + NADH + H+
   enzyme: apiose 1-reductase (EC 1.1.1.114); D-apiose dehydrogenase (EC 1.1.1.420)
   note: natural substrates
   ids: KEGG R03577; MetaCyc APIOSE-1-REDUCTASE-RXN; BRENDA BR29180
10. D-mannonate + NADP+ = D-mannuronate + NADPH + H+
   enzyme: mannuronate reductase (EC 1.1.1.131)
   note: NAD+ (see R02455); natural substrates
   ids: KEGG R02456; MetaCyc MANNURONATE-REDUCTASE-RXN; BRENDA BR29198
11. D-mannonate + NAD+ = D-mannuronate + NADH + H+
   enzyme: mannuronate reductase (EC 1.1.1.131)
   note: NADP+ (see R02456); natural substrates
   ids: KEGG R02455; MetaCyc MANNURONATE-REDUCTASE-RXN_WOP; BRENDA BR29198_WOP
12. an 11beta-hydroxysteroid + NADP+ = an 11-oxosteroid + NADPH + H+
   enzyme: 11beta-hydroxysteroid dehydrogenase (EC 1.1.1.146)
   note: natural substrates, generic
   ids: KEGG R03203; MetaCyc 11-BETA-HYDROXYSTEROID-DEHYDROGENASE-RXN; BRENDA BR29211
13. a 16alpha-hydroxysteroid + NADP+ = a 16-oxosteroid + NADPH + H+
   enzyme: 16alpha-hydroxysteroid dehydrogenase (EC 1.1.1.147)
   note: general reaction   NAD+ (see R03226); natural substrates, generic
   ids: KEGG R03227; MetaCyc 1.1.1.147-RXN; BRENDA BR29212
14. a 16alpha-hydroxysteroid + NAD+ = a 16-oxosteroid + NADH + H+
   enzyme: 16alpha-hydroxysteroid dehydrogenase (EC 1.1.1.147)
   note: general reaction   NADP+ (see R03227); natural substrates, generic
   ids: KEGG R03226; MetaCyc 1.1.1.147-RXN_WOP; BRENDA BR29212_WOP
15. 17alpha,20alpha-dihydroxypregn-4-en-3-one + NAD+ = 17alpha-hydroxyprogesterone + NADH + H+
   enzyme: 20alpha-hydroxysteroid dehydrogenase (EC 1.1.1.149); 3(or 17)beta-hydroxysteroid dehydrogenase (EC 1.1.1.51)
   note: natural substrates
   ids: MetaCyc 1.1.1.149-RXN_WOP; SABIO-RK 3134; BRENDA BR29214_WOP
16. pregnan-21-ol + NAD+ = pregnan-21-al + NADH + H+
   enzyme: 21-hydroxysteroid dehydrogenase (NAD+) (EC 1.1.1.150)
   note: natural substrates
   ids: KEGG R03043; MetaCyc 1.1.1.150-RXN; BRENDA BR29215
17. pregnan-21-ol + NADP+ = pregnan-21-al + NADPH + H+
   enzyme: 21-hydroxysteroid dehydrogenase (NADP+) (EC 1.1.1.151)
   note: natural substrates
   ids: KEGG R03044; MetaCyc 1.1.1.151-RXN; BRENDA BR29216
18. D-threitol + NADP+ = D-erythrulose + NADPH + H+
   enzyme: erythrulose reductase (EC 1.1.1.162)
   note: natural substrates
   ids: KEGG R08573; MetaCyc RXN-17773; SABIO-RK 11680; BRENDA BR29225
19. cyclopentanol + NAD+ = cyclopentanone + NADH + H+
   enzyme: alcohol dehydrogenase (EC 1.1.1.1); cyclopentanol dehydrogenase (EC 1.1.1.163); cyclohexanol dehydrogenase (EC 1.1.1.245)
   note: natural substrates
   ids: KEGG R02553; MetaCyc CYCLOPENTANOL-DEHYDROGENASE-RXN; SABIO-RK 8136; BRENDA BR29226
20. 2-butyne-1,4-diol + NAD+ = 4-hydroxy-2-butynal + NADH + H+
   enzyme: 2-alkyn-1-ol dehydrogenase (EC 1.1.1.165)
   note: natural substrates
   ids: KEGG R03963; MetaCyc 2-ALKYN-1-OL-DEHYDROGENASE-RXN; BRENDA BR29228
21. (1S,3R,4S)-3,4-dihydroxycyclohexane-1-carboxylate + NAD+ = (1S,4S)-4-hydroxy-3-oxocyclohexane-1-carboxylate + NADH + H+
   enzyme: hydroxycyclohexanecarboxylate dehydrogenase (EC 1.1.1.166); quinate/shikimate dehydrogenase [NAD(P)+] (EC 1.1.1.282)
   note: natural substrates
   ids: KEGG R05315; MetaCyc 1.1.1.166-RXN; SABIO-RK 12023,12024; BRENDA BR29229,BS374689
22. hydroxymalonate + NAD+ = oxomalonate + NADH + H+
   enzyme: hydroxymalonate dehydrogenase (EC 1.1.1.167); L-lactate dehydrogenase (EC 1.1.1.27); L-2-hydroxycarboxylate dehydrogenase (NAD+) (EC 1.1.1.337); malate dehydrogenase (EC 1.1.1.37)
   note: natural substrates
   ids: KEGG R02969; MetaCyc HYDROXYMALONATE-DEHYDROGENASE-RXN; SABIO-RK 2823; BRENDA BR29230
23. 3beta-hydroxy-4beta-methyl-5alpha-cholest-7-ene-4alpha-carboxylate + NADP+ = 4alpha-methyl-5alpha-cholest-7-en-3-one + CO2 + NADPH + H+
   enzyme: 3beta-hydroxysteroid-4alpha-carboxylate 3-dehydrogenase (decarboxylating) (EC 1.1.1.170)
   note: NAD+ (see R04483); natural substrates
   ids: KEGG R07149; MetaCyc 1.1.1.170-RXN; BRENDA BR29232
24. 3beta-hydroxy-4beta-methyl-5alpha-cholest-7-ene-4alpha-carboxylate + NAD+ = 4alpha-methyl-5alpha-cholest-7-en-3-one + CO2 + NADH + H+
   enzyme: 3beta-hydroxysteroid-4alpha-carboxylate 3-dehydrogenase (decarboxylating) (EC 1.1.1.170)
   note: NADP+ (see R07149); natural substrates
   ids: KEGG R04483; MetaCyc 1.1.1.170-RXN_WOP; SABIO-RK 4165; BRENDA BR29232_WOP
25. 2-hydroxyadipate + NAD+ = 2-oxoadipate + NADH + H+
   enzyme: 2-oxoadipate reductase (EC 1.1.1.172); L-lactate dehydrogenase (EC 1.1.1.27)
   note: natural substrates
   ids: KEGG R01932; MetaCyc 2-OXOADIPATE-REDUCTASE-RXN; SABIO-RK 1986; BRENDA BR29233
26. an L-glycol + NADP+ = a 2-hydroxycarbonyl compound + NADPH + H+
   enzyme: L-glycol dehydrogenase (EC 1.1.1.185)
   note: NAD+ (see R03584); natural substrates
   ids: KEGG R03585; MetaCyc L-GLYCOL-DEHYDROGENASE-RXN; BRENDA BR29241
27. an L-glycol + NAD+ = a 2-hydroxycarbonyl compound + NADH + H+
   enzyme: L-glycol dehydrogenase (EC 1.1.1.185)
   note: NADP+ (see R03585); natural substrates
   ids: KEGG R03584; MetaCyc L-GLYCOL-DEHYDROGENASE-RXN_WOP; BRENDA BR29241_WOP
28. dTDP-D-galactose + 2 NADP+ + H2O = dTDP-D-galacturonate + 2 NADPH + 2 H+
   enzyme: dTDP-galactose 6-dehydrogenase (EC 1.1.1.186)
   note: NAD+ (see R03826); natural substrates
   ids: KEGG R07150; MetaCyc DTDP-GALACTOSE-6-DEHYDROGENASE-RXN; BRENDA BR29242
29. a 7beta-hydroxysteroid + NADP+ = a 7-oxosteroid + NADPH + H+
   enzyme: 7beta-hydroxysteroid dehydrogenase (NADP+) (EC 1.1.1.201)
   note: general reaction; natural substrates, generic
   ids: KEGG R03753; MetaCyc 1.1.1.201-RXN; BRENDA BR29250
30. a (3R)-3-hydroxyacyl-[acyl-carrier protein] + NAD+ = a 3-oxoacyl-[acyl-carrier protein] + NADH + H+
   enzyme: 3-oxoacyl-[acyl-carrier-protein] reductase (NADH) (EC 1.1.1.212)
   note: general reaction; natural substrates, generic, protein
   ids: KEGG R02766; MetaCyc 1.1.1.212-RXN; BRENDA BR29256
31. benzyl (2R,3S)-2-methyl-3-hydroxybutanoate + NADP+ = benzyl 2-methyl-3-oxobutanoate + NADPH + H+
   enzyme: benzyl-2-methyl-hydroxybutyrate dehydrogenase (EC 1.1.1.217); (S)-3-hydroxyacid-ester dehydrogenase (EC 1.1.1.280)
   note: natural substrates
   ids: KEGG R04370; MetaCyc 1.1.1.217-RXN; BRENDA BR29258
32. chlordecone alcohol + NADP+ = chlordecone + NADPH + H+
   enzyme: chlordecone reductase (EC 1.1.1.225)
   note: natural substrates
   ids: KEGG R03716; MetaCyc CHLORDECONE-REDUCTASE-RXN; BRENDA BR29265
33. (+)-cis-sabinol + NAD+ = (+)-sabinone + NADH + H+
   enzyme: (+)-sabinol dehydrogenase (EC 1.1.1.228)
   note: natural substrates
   ids: KEGG R03745; MetaCyc +-SABINOL-DEHYDROGENASE-RXN; BRENDA BR29267
34. L-histidinol + 2 NAD+ + H2O = L-histidine + 2 NADH + 2 H+
   enzyme: histidinol dehydrogenase (EC 1.1.1.23)
   note: two-step reaction (see R03012+R01163); natural substrates
   ids: KEGG R01158; MetaCyc RXN-8001; SABIO-RK 1398; BRENDA BR29268
35. 3alpha-hydroxyglycyrrhetinate + NADP+ = 3-oxoglycyrrhetinate + NADPH + H+
   enzyme: 3alpha-hydroxyglycyrrhetinate dehydrogenase (EC 1.1.1.230)
   note: natural substrates
   ids: KEGG R04099; MetaCyc 1.1.1.230-RXN; BRENDA BR29269
36. (2S)-flavan-4-ol + NADP+ = (2S)-flavanone + NADPH + H+
   enzyme: flavanone 4-reductase (EC 1.1.1.234)
   note: general reaction (see R04901,R06610); natural substrates
   ids: KEGG R03827; MetaCyc FLAVANONE-4-REDUCTASE-RXN; BRENDA BR29271
37. coformycin + NADP+ = 8-oxocoformycin + NADPH + H+
   enzyme: 8-oxocoformycin reductase (EC 1.1.1.235)
   note: natural substrates
   ids: KEGG R03667; MetaCyc 8-OXOCOFORMYCIN-REDUCTASE-RXN; BRENDA BR29272
38. a 3beta-hydroxysteroid + NADP+ = a 3-oxosteroid + NADPH + H+
   enzyme: 3beta-hydroxysteroid 3-dehydrogenase (EC 1.1.1.270)
   note: natural substrates, generic
   ids: MetaCyc RXN-13686; BRENDA BR29288
39. androstan-3alpha,17beta-diol + NAD+ = 17beta-hydroxyandrostan-3-one + NADH + H+
   enzyme: all-trans-retinol dehydrogenase (NAD+) (EC 1.1.1.105); carbonyl reductase (NADPH) (EC 1.1.1.184); 3(or 17)alpha-hydroxysteroid dehydrogenase (EC 1.1.1.209); 3alpha-hydroxysteroid 3-dehydrogenase (Re-specific) (EC 1.1.1.213); 3beta-hydroxysteroid 3-dehydrogenase (EC 1.1.1.270); 3alpha-hydroxysteroid 3-dehydrogenase (EC 1.1.1.357); 3alpha-hydroxysteroid 3-dehydrogenase (Si-specific) (EC 1.1.1.50); 3(or 17)beta-hydroxysteroid dehydrogenase (EC 1.1.1.51); 3alpha(or 20beta)-hydroxysteroid dehydrogenase (EC 1.1.1.53)
   note: The enzyme acts on multiple 3α-hydroxysteroids. A-specific with respect to NAD+ or NADP+. cf. |FRAME: RXN-13688 "EC 1.1.1.50, 3α-hydroxysteroid 3-dehydrogenase (B-specific)"|.; natural substrates
   ids: KEGG R04330; MetaCyc 1.1.1.53-RXN,RXN-12264_WOP; SABIO-RK 7910; BRENDA BR29317
40. propane-1,2-diol 1-phosphate + NAD+ = hydroxyacetone phosphate + NADH + H+
   enzyme: propanediol-phosphate dehydrogenase (EC 1.1.1.7)
   note: natural substrates
   ids: KEGG R04236; MetaCyc PROPANEDIOL-PHOSPHATE-DEHYDROGENASE-RXN; BRENDA BR29332
41. octan-1-ol + NAD+ = octanal + NADH + H+
   enzyme: alcohol dehydrogenase (EC 1.1.1.1); long-chain-alcohol dehydrogenase (EC 1.1.1.192); alcohol dehydrogenase (NADP+) (EC 1.1.1.2); cyclohexanol dehydrogenase (EC 1.1.1.245); 3-methylbutanal reductase (EC 1.1.1.265); S-(hydroxymethyl)glutathione dehydrogenase (EC 1.1.1.284); S-(hydroxymethyl)mycothiol dehydrogenase (EC 1.1.1.306); glycerol dehydrogenase (EC 1.1.1.6); alcohol dehydrogenase [NAD(P)+] (EC 1.1.1.71); octanol dehydrogenase (EC 1.1.1.73); aryl-alcohol dehydrogenase (EC 1.1.1.90)
   note: natural substrates
   ids: KEGG R02878; MetaCyc OCTANOL-DEHYDROGENASE-RXN; SABIO-RK 2740; BRENDA BR29335
42. 3-(3,5-diiodo-4-hydroxyphenyl)lactate + NAD+ = 3-(3,5-diiodo-4-hydroxyphenyl)pyruvate + NADH + H+
   enzyme: diiodophenylpyruvate reductase (EC 1.1.1.96)
   note: natural substrates
   ids: KEGG R03431; MetaCyc DIIODOPHENYLPYRUVATE-REDUCTASE-RXN; SABIO-RK 3228; BRENDA BR29352
43. (R)-2-hydroxystearate + NAD+ = 2-oxostearate + NADH + H+
   enzyme: (R)-2-hydroxy-fatty-acid dehydrogenase (EC 1.1.1.98)
   note: natural substrates
   ids: KEGG R03021; MetaCyc 1.1.1.98-RXN; BRENDA BR29354
44. (S)-2-hydroxystearate + NAD+ = 2-oxostearate + NADH + H+
   enzyme: (S)-2-hydroxy-fatty-acid dehydrogenase (EC 1.1.1.99)
   note: natural substrates
   ids: KEGG R03022; MetaCyc 1.1.1.99-RXN; BRENDA BR29355
45. cinnamyl alcohol + NADP+ = cinnamaldehyde + NADPH + H+
   enzyme: geraniol dehydrogenase (NADP+) (EC 1.1.1.183); indole-3-acetaldehyde reductase (NADPH) (EC 1.1.1.191); cinnamyl-alcohol dehydrogenase (EC 1.1.1.195); alcohol dehydrogenase (NADP+) (EC 1.1.1.2); allyl-alcohol dehydrogenase (EC 1.1.1.54); alcohol dehydrogenase [NAD(P)+] (EC 1.1.1.71); aryl-alcohol dehydrogenase (EC 1.1.1.90); aryl-alcohol dehydrogenase (NADP+) (EC 1.1.1.91)
   note: natural substrates
   ids: KEGG R03054; MetaCyc CINNAMYL-ALCOHOL-DEHYDROGENASE-RXN; SABIO-RK 2900; BRENDA BR33661
46. a (2R,3S,4S)-leucoanthocyanidin + NADP+ = a (2R,3R)-dihydroflavonol + NADPH + H+
   enzyme: dihydroflavonol 4-reductase (EC 1.1.1.219)
   note: natural substrates
   ids: MetaCyc RXN-17678; BRENDA BR33673
47. trans-1,2-dihydrobenzene-1,2-diol + NADP+ = catechol + NADPH + H+
   enzyme: alcohol dehydrogenase (NADP+) (EC 1.1.1.2); 3(or 17)alpha-hydroxysteroid dehydrogenase (EC 1.1.1.209); 3alpha-hydroxysteroid 3-dehydrogenase (Si-specific) (EC 1.1.1.50)
   note: natural substrates
   ids: KEGG R00814; MetaCyc 1.3.1.20-RXN; SABIO-RK 1157; BRENDA BR33763
48. a 3beta-hydroxy-DELTA5-steroid + NAD+ = a 3-oxo-DELTA5-steroid + NADH + H+
   enzyme: 3beta-hydroxy-DELTA5-steroid dehydrogenase (EC 1.1.1.145)
   note: many enzymes also have delta5-delat4-isomerase activity (see ec 5.3.3.1 or R02644) and convert 3beta-hydroxy-delta5-steroid into 3-oxo-delta4-steroid.   general reaction (see R01837, R02216, R02499, R02840, R03327, R04163, R04678, R04849 and R09920); natural substrates, generic
   ids: KEGG R03176; MetaCyc 1.1.1.145-RXN; BRENDA BR36697
49. (+/-)-5-[(tert-butylamino)-2'-hydroxypropoxy]-1,2,3,4-tetrahydro-1-naphthol + NADP+ = (+/-)-5-[(tert-butylamino)-2'-hydroxypropoxy]-3,4-dihydro-1(2H)-naphthalenone + NADPH + H+
   enzyme: dihydrobunolol dehydrogenase (EC 1.1.1.160)
   note: natural substrates
   ids: KEGG R04623; MetaCyc DIHYDROBUNOLOL-DEHYDROGENASE-RXN; BRENDA BR36700,BS257108
50. trans-4-hydroxycyclohexanecarboxylate + NAD+ = 4-oxocyclohexanecarboxylate + NADH + H+
   enzyme: 4-hydroxycyclohexanecarboxylate dehydrogenase (EC 1.1.1.226)
   note: natural substrates
   ids: KEGG R04307; MetaCyc 1.1.1.226-RXN; BRENDA BR36711
51. diethyl (2R,3R)-2-methyl-3-hydroxysuccinate + NADP+ = diethyl 2-methyl-3-oxosuccinate + NADPH + H+
   enzyme: diethyl 2-methyl-3-oxosuccinate reductase (EC 1.1.1.229)
   note: natural substrates
   ids: KEGG R04387; MetaCyc 1.1.1.229-RXN; BRENDA BR36712
52. N-acyl-D-mannosamine + NAD+ = N-acyl-D-mannosaminolactone + NADH + H+
   enzyme: N-acylmannosamine 1-dehydrogenase (EC 1.1.1.233)
   note: natural substrates, generic
   ids: KEGG R02651; MetaCyc N-ACYLMANNOSAMINE-1-DEHYDROGENASE-RXN; BRENDA BR36713
53. an (R)-2-hydroxycarboxylate + NADP+ = a 2-oxocarboxylate + NADPH + H+
   enzyme: D-2-hydroxyacid dehydrogenase (NADP+) (EC 1.1.1.272)
   note: natural substrates
   ids: MetaCyc 1.1.1.272-RXN; BRENDA BR36717
54. an aromatic alcohol + NADP+ = an aromatic aldehyde + NADPH + H+
   enzyme: alcohol dehydrogenase (EC 1.1.1.1); 20alpha-hydroxysteroid dehydrogenase (EC 1.1.1.149); geraniol dehydrogenase (NADP+) (EC 1.1.1.183); carbonyl reductase (NADPH) (EC 1.1.1.184); glucuronate reductase (EC 1.1.1.19); indole-3-acetaldehyde reductase (NADPH) (EC 1.1.1.191); cinnamyl-alcohol dehydrogenase (EC 1.1.1.195); alcohol dehydrogenase (NADP+) (EC 1.1.1.2); aldose reductase (EC 1.1.1.21); dihydroflavonol 4-reductase (EC 1.1.1.219); 3-methylbutanal reductase (EC 1.1.1.265); 2,5-didehydrogluconate reductase (2-dehydro-D-gluconate-forming) (EC 1.1.1.274); methylglyoxal reductase (NADPH) (EC 1.1.1.283); alcohol dehydrogenase [NAD(P)+] (EC 1.1.1.71); glycerol dehydrogenase (NADP+) (EC 1.1.1.72); aryl-alcohol dehydrogenase (EC 1.1.1.90); aryl-alcohol dehydrogenase (NADP+) (EC 1.1.1.91); phosphoglycerate dehydrogenase (EC 1.1.1.95); 3-hydroxybenzyl-alcohol dehydrogenase (EC 1.1.1.97)
   note: general reaction; This is a specific instance of the generic reaction with EC 1.1.1.90 .; natural substrates
   ids: KEGG R01488; MetaCyc ARYL-ALCOHOL-DEHYDROGENASE-NADP+-RXN,RXN-22623; SABIO-RK 6731; BRENDA BR36723,BS165076,BS437210
55. NADH + H+ + a quinone = NAD+ + a hydroquinone
   enzyme: nicotine blue oxidoreductase (EC 1.1.1.328)
   note: natural substrates
   ids: KEGG R07358; MetaCyc RXN0-6722,RXN0-7386_WOP; SABIO-RK 8635; BRENDA BR36985_WOP,BS259446
56. (+/-)-trans-acenaphthene-1,2-diol + 2 NADP+ = acenaphthenequinone + 2 NADPH + 2 H+
   enzyme: indanol dehydrogenase (EC 1.1.1.112)
   note: natural substrates
   ids: KEGG R04059; MetaCyc 1.10.1.1-RXN; BRENDA BR37125
57. L-serine + NADP+ = 2-aminoacetaldehyde + CO2 + NADPH + H+
   enzyme: serine 3-dehydrogenase (NADP+) (EC 1.1.1.276); sulfoacetaldehyde reductase (NADPH) (EC 1.1.1.313)
   note: natural substrates
   ids: MetaCyc RXN-16003; BRENDA BR47592
58. ethyl (R)-3-hydroxyhexanoate + NADP+ = ethyl 3-oxohexanoate + NADPH + H+
   enzyme: (R)-3-hydroxyacid-ester dehydrogenase (EC 1.1.1.279)
   note: natural substrates
   ids: KEGG R04105; MetaCyc 1.2.1.55-RXN; BRENDA BR47594
59. ethyl (S)-3-hydroxyhexanoate + NADP+ = ethyl 3-oxohexanoate + NADPH + H+
   enzyme: (S)-3-hydroxyacid-ester dehydrogenase (EC 1.1.1.280); methylglyoxal reductase (NADPH) (EC 1.1.1.283)
   note: natural substrates
   ids: KEGG R04106; MetaCyc 1.2.1.56-RXN; BRENDA BR47595
60. xylitol + NAD+ = D-xylose + NADH + H+
   enzyme: aldose reductase (EC 1.1.1.21); D-xylose reductase [NAD(P)H] (EC 1.1.1.307); D-xylose reductase (NADH) (EC 1.1.1.430); D-xylose reductase (NADPH) (EC 1.1.1.431); mannitol 2-dehydrogenase (EC 1.1.1.67)
   note: Xylose reductase catalyses the initial reaction in the xylose utilisation pathway, the NAD(P)H dependent reduction of xylose to xylitol.; natural substrates
   ids: MetaCyc RXN-11315_WOP,RXN-22818; SABIO-RK 6501; BRENDA BR49151
61. (2E,6E)-farnesol + NAD+ = (2E,6E)-farnesal + NADH + H+
   enzyme: geraniol dehydrogenase (NAD+) (EC 1.1.1.347); farnesol dehydrogenase (NAD+) (EC 1.1.1.354)
   note: natural substrates
   ids: MetaCyc RXN-13748; BRENDA BR49658
62. eugenol + a carboxylate + NADP+ = a coniferyl ester + NADPH + H+
   enzyme: eugenol synthase (EC 1.1.1.318)
   note: natural substrates, multi-step reaction
   ids: MetaCyc RXN-12939; BRENDA BR50008
63. (S)-benzoin + NADP+ = benzil + NADPH + H+
   enzyme: benzil reductase [(S)-benzoin forming] (EC 1.1.1.320)
   note: natural substrates
   ids: MetaCyc RXN-12898; BRENDA BR50010
64. (R)-benzoin + NADP+ = benzil + NADPH + H+
   enzyme: 3beta-hydroxy-DELTA5-steroid dehydrogenase (EC 1.1.1.145); benzil reductase [(R)-benzoin forming] (EC 1.1.1.321)
   note: natural substrates
   ids: MetaCyc RXN-12897; BRENDA BR50011
65. (+)-thujan-3-ol + NADP+ = (+)-thujan-3-one + NADPH + H+
   enzyme: (+)-thujan-3-ol dehydrogenase (EC 1.1.1.323)
   note: natural substrates
   ids: MetaCyc RXN-12956; BRENDA BR50013
66. (+)-thujan-3-ol + NAD+ = (+)-thujan-3-one + NADH + H+
   enzyme: (+)-thujan-3-ol dehydrogenase (EC 1.1.1.323)
   note: natural substrates
   ids: MetaCyc RXN-12956_WOP; BRENDA BR50013_WOP
67. L-threo-7,8-dihydrobiopterin + NADP+ = sepiapterin + NADPH + H+
   enzyme: sepiapterin reductase (L-threo-7,8-dihydrobiopterin forming) (EC 1.1.1.325)
   note: natural substrates
   ids: MetaCyc RXN-13222; BRENDA BR50019
68. (-)-secoisolariciresinol + 2 NAD+ = (-)-matairesinol + 2 NADH + 2 H+
   enzyme: secoisolariciresinol dehydrogenase (EC 1.1.1.331)
   note: natural substrates, multi-step reaction
   ids: MetaCyc RXN-13433; BRENDA BR50140
69. a 3alpha-hydroxysteroid + NADP+ = a 3-oxosteroid + NADPH + H+
   enzyme: 3alpha-hydroxysteroid 3-dehydrogenase (Re-specific) (EC 1.1.1.213); 3alpha-hydroxysteroid 3-dehydrogenase (EC 1.1.1.357); 3alpha-hydroxysteroid 3-dehydrogenase (Si-specific) (EC 1.1.1.50)
   note: natural substrates, generic
   ids: MetaCyc RXN-13688; BRENDA BR50220,BS231987
70. a 3alpha-hydroxysteroid + NAD+ = a 3-oxosteroid + NADH + H+
   enzyme: 3alpha-hydroxysteroid 3-dehydrogenase (Re-specific) (EC 1.1.1.213); 3alpha-hydroxysteroid 3-dehydrogenase (EC 1.1.1.357); 3alpha-hydroxysteroid 3-dehydrogenase (Si-specific) (EC 1.1.1.50)
   note: natural substrates, generic
   ids: MetaCyc RXN-13688_WOP; BRENDA BR50220_WOP,BS231987_WOP
71. a (2S)-2-hydroxycarboxylate + NAD+ = a 2-oxocarboxylate + NADH + H+
   enzyme: L-2-hydroxycarboxylate dehydrogenase (NAD+) (EC 1.1.1.337); L-2-hydroxycarboxylate dehydrogenase [NAD(P)+] (EC 1.1.1.375); (S)-2-hydroxy-fatty-acid dehydrogenase (EC 1.1.1.99)
   note: natural substrates
   ids: MetaCyc RXN-13927,RXN-15632_WOP; BRENDA BR50230
72. an (R)-2-hydroxycarboxylate + NAD+ = a 2-oxocarboxylate + NADH + H+
   enzyme: D-2-hydroxyacid dehydrogenase (NAD+) (EC 1.1.1.345); (R)-2-hydroxy-fatty-acid dehydrogenase (EC 1.1.1.98)
   note: natural substrates
   ids: MetaCyc RXN-14183; BRENDA BR50379,BS422446
73. an aldopyranose + NAD+ = an aldono-1,5-lactone + NADH + H+
   enzyme: aldose 1-dehydrogenase (NAD+) (EC 1.1.1.121); aldose 1-dehydrogenase [NAD(P)+] (EC 1.1.1.359)
   note: natural substrates
   ids: MetaCyc ALDOSE-1-DEHYDROGENASE-RXN,RXN-14233_WOP; BRENDA BR50387_WOP
74. a (4R)-4,2'-dihydroxyisoflavan + NADP+ = a (3R)-2'-hydroxyisoflavanone + NADPH + H+
   enzyme: (3R)-2'-hydroxyisoflavanone reductase (EC 1.1.1.348)
   note: natural substrates
   ids: MetaCyc RXN-18747; BRENDA BR50496
75. scyllo-inositol + NADP+ = 2,4,6/3,5-pentahydroxycyclohexanone + NADPH + H+
   enzyme:  (EC 1.1.1); scyllo-inositol 2-dehydrogenase (NADP+) (EC 1.1.1.371)
   note: natural substrates
   ids: MetaCyc RXN-14347; BRENDA BR50932
76. a (2S)-2-hydroxycarboxylate + NADP+ = a 2-oxocarboxylate + NADPH + H+
   enzyme: L-2-hydroxycarboxylate dehydrogenase [NAD(P)+] (EC 1.1.1.375)
   note: natural substrates
   ids: MetaCyc RXN-15632; BRENDA BR51079
77. (R)-mandelate + NAD+ = phenylglyoxylate + NADH + H+
   enzyme: D-2-hydroxyacid dehydrogenase (NADP+) (EC 1.1.1.272); (R)-mandelate dehydrogenase (EC 1.1.1.379)
   note: natural substrates
   ids: KEGG R03790; MetaCyc RXN-15840; SABIO-RK 3548; BRENDA BR51164
78. L-allo-threonine + NADP+ = aminoacetone + CO2 + NADPH + H+
   enzyme: 3-hydroxy acid dehydrogenase (EC 1.1.1.381)
   note: natural substrates
   ids: MetaCyc RXN-16001; BRENDA BR51165
79. L-allo-threonine + NADP+ = L-2-amino-3-oxobutanoate + NADPH + H+
   enzyme: serine 3-dehydrogenase (NADP+) (EC 1.1.1.276); 3-hydroxy acid dehydrogenase (EC 1.1.1.381)
   note: natural substrates
   ids: MetaCyc RXN-16000; BRENDA BR51166
80. (R)-ipsdienol + NADP+ = ipsdienone + NADPH + H+
   enzyme: ipsdienol dehydrogenase (EC 1.1.1.386)
   note: natural substrates
   ids: MetaCyc RXN-15051; SABIO-RK 14711; BRENDA BR51210
81. (R)-ipsdienol + NAD+ = ipsdienone + NADH + H+
   enzyme: ipsdienol dehydrogenase (EC 1.1.1.386)
   note: natural substrates
   ids: MetaCyc RXN-15051_WOP; BRENDA BR51210_WOP
82. (2R)-2,3-dihydroxy-3-methylbutanoate + NAD+ = (2S)-2-hydroxy-2-methyl-3-oxobutanoate + NADH + H+
   enzyme: ketol-acid reductoisomerase (NAD+) (EC 1.1.1.382); ketol-acid reductoisomerase [NAD(P)+] (EC 1.1.1.383); ketol-acid reductoisomerase (NADP+) (EC 1.1.1.86)
   note: natural substrates
   ids: MetaCyc RXN-16060,RXN-16061_WOP; SABIO-RK 14799; BRENDA BR51334
83. L-serine + NADP+ = 2-aminomalonate semialdehyde + NADPH + H+
   enzyme: serine 3-dehydrogenase (NADP+) (EC 1.1.1.276); L-serine 3-dehydrogenase (NAD+) (EC 1.1.1.387)
   note: first step of two-step reaction (see R10984, R06126+R06830); natural substrates
   ids: KEGG R06126; MetaCyc RXN0-2201; BRENDA BR51339
84. 2-aminomalonate semialdehyde = 2-aminoacetaldehyde + CO2
   enzyme: serine 3-dehydrogenase (NADP+) (EC 1.1.1.276); L-serine 3-dehydrogenase (NAD+) (EC 1.1.1.387)
   note: spontaneous   second step of two-step reaction (see R10984, R06126+R06830 / R10986, R10985+R06830); natural substrates
   ids: KEGG R06830; MetaCyc RXN-16002; BRENDA BR51340
85. L-serine + NAD+ = 2-aminoacetaldehyde + CO2 + NADH + H+
   enzyme: L-serine 3-dehydrogenase (NAD+) (EC 1.1.1.387)
   note: natural substrates
   ids: MetaCyc RXN-16008; BRENDA BR51440
86. L-serine + NAD+ = 2-aminomalonate semialdehyde + NADH + H+
   enzyme: L-threonine 3-dehydrogenase (EC 1.1.1.103); 2-hydroxymethylglutarate dehydrogenase (EC 1.1.1.291); 3-hydroxyisobutyrate dehydrogenase (EC 1.1.1.31); L-serine 3-dehydrogenase (NAD+) (EC 1.1.1.387); 3-hydroxypropionate dehydrogenase (EC 1.1.1.59)
   note: natural substrates
   ids: MetaCyc RXN-16007; SABIO-RK 7234; BRENDA BR51441,BS186960
87. aurachin B + NAD+ + H2O = 4-[(2E,6E)-farnesyl]-4-hydroxy-2-methyl-3-oxo-3,4-dihydroquinoline 1-oxide + NADH + H+
   enzyme: aurachin B dehydrogenase (EC 1.1.1.394)
   note: natural substrates
   ids: MetaCyc RXN-17420; BRENDA BR51560
88. a 3alpha-hydroxy bile acid CoA ester + NAD+ = a 3-oxo bile acid CoA ester + NADH + H+
   enzyme: 3alpha-hydroxy bile acid-CoA-ester 3-dehydrogenase (EC 1.1.1.395)
   note: natural substrates
   ids: MetaCyc RXN-17408; BRENDA BR51633,BS436266
89. 2-(glutathion-S-yl)-2-methylbut-3-en-1-ol + 2 NAD+ + H2O = 2-(glutathion-S-yl)-2-methylbut-3-enoate + 2 NADH + 2 H+
   enzyme: 2-glutathionyl-2-methylbut-3-en-1-ol dehydrogenase (EC 1.1.1.398)
   note: natural substrates
   ids: MetaCyc RXN-17599; BRENDA BR51637
90. galactitol + NAD+ = L-tagatose + NADH + H+
   enzyme: galactitol 2-dehydrogenase (L-tagatose-forming) (EC 1.1.1.406)
   note: natural substrates
   ids: MetaCyc RXN-18467; BRENDA BR51919
91. 4-phospho-D-threonate + NAD+ = glycerone phosphate + CO2 + NADH + H+
   enzyme: 4-phospho-D-threonate 3-dehydrogenase (EC 1.1.1.408)
   note: natural substrates
   ids: MetaCyc RXN-18600; BRENDA BR52019
92. 4-phospho-D-erythronate + NAD+ = glycerone phosphate + CO2 + NADH + H+
   enzyme: 4-phospho-D-erythronate 3-dehydrogenase (EC 1.1.1.409)
   note: natural substrates
   ids: MetaCyc RXN-18601; BRENDA BR52022
93. a 3beta-hydroxy-4alpha-methylsteroid-4beta-carboxylate + NADP+ = a 4alpha-methyl-3-oxosteroid + NADPH + CO2 + H+
   enzyme: 3beta-hydroxysteroid-4beta-carboxylate 3-dehydrogenase (decarboxylating) (EC 1.1.1.417)
   note: natural substrates, generic
   ids: MetaCyc RXN-20109; BRENDA BR52716
94. a 3beta-hydroxy-4alpha-methylsteroid-4beta-carboxylate + NAD+ = a 4alpha-methyl-3-oxosteroid + NADH + CO2 + H+
   enzyme: 3beta-hydroxysteroid-4beta-carboxylate 3-dehydrogenase (decarboxylating) (EC 1.1.1.417)
   note: natural substrates, generic
   ids: MetaCyc RXN-20109_WOP; BRENDA BR52716_WOP
95. 3beta-Hydroxysteroid-4alpha-carboxylate + NAD+ <=> 3-Oxosteroid + NADH + CO2 + H+
   enzyme: 3beta-hydroxysteroid-4alpha-carboxylate 3-dehydrogenase (decarboxylating) (EC 1.1.1.170); plant 3beta-hydroxysteroid-4alpha-carboxylate 3-dehydrogenase (decarboxylating) (EC 1.1.1.418)
   note: natural substrates, generic
   ids: MetaCyc RXN-13926_WOP,RXN-20374; BRENDA BR52717
96. (+)-(1S,2S)-Pseudoephedrine + NAD+ <=> (S)-2-(Methylamino)-1-phenylpropan-1-one + NADH + H+
   enzyme: pseudoephedrine dehydrogenase (EC 1.1.1.422)
   note: natural substrates
   ids: MetaCyc RXN-21135; BRENDA BR53017,BS461414
97. Ephedrine + NAD+ <=> (S)-2-(Methylamino)-1-phenylpropan-1-one + NADH + H+
   enzyme: (1R,2S)-ephedrine 1-dehydrogenase (EC 1.1.1.423)
   note: natural substrates
   ids: MetaCyc RXN-21134; BRENDA BR53018
98. levoglucosan + NAD+ = 3-dehydrolevoglucosan + NADH + H+
   enzyme: levoglucosan dehydrogenase (EC 1.1.1.425)
   note: natural substrates
   ids: MetaCyc RXN-20952; BRENDA BR53213
99. (2R)-2-hydroxy-4-(methylsulfanyl)butanoate + NAD+ = 4-(methylsulfanyl)-2-oxobutanoate + NADH + H+
   enzyme: 4-methylthio 2-oxobutanoate reductase (NADH) (EC 1.1.1.428)
   note: This reaction has been proposed in |CITS: [9202120]|, but the exact details of it are unknown.; natural substrates
   ids: MetaCyc RXN-22708; BRENDA BR53407
100. scytalone + NADP+ = 1,3,6,8-tetrahydroxynaphthalene + NADPH + H+
   enzyme: tetrahydroxynaphthalene reductase (EC 1.1.1.252)
   note: natural substrates
   ids: KEGG R02906; MetaCyc 1.1.1.252-RXN; BRENDA BR921
101. glyoxal + NADPH = glycolaldehyde + NADP+
   enzyme: glycerol 2-dehydrogenase (NADP+) (EC 1.1.1.156); aldose reductase (EC 1.1.1.21); methylglyoxal reductase (NADPH) (EC 1.1.1.283); glycerol dehydrogenase (NADP+) (EC 1.1.1.72); aryl-alcohol dehydrogenase (NADP+) (EC 1.1.1.91)
   note: natural substrates
   ids: MetaCyc RXN-19387; SABIO-RK 10009; BRENDA BS139561
102. glyoxal + NADH = glycolaldehyde + NAD+
   enzyme: methylglyoxal reductase (NADH) (EC 1.1.1.78); aryl-alcohol dehydrogenase (NADP+) (EC 1.1.1.91)
   note: natural substrates
   ids: MetaCyc RXN-19387_WOP; BRENDA BS139562
103. furaldehyde + NADPH = furfuryl alcohol + NADP+
   enzyme:  (EC 1.1.1); carbonyl reductase (NADPH) (EC 1.1.1.184); alcohol dehydrogenase (NADP+) (EC 1.1.1.2); 3-methylbutanal reductase (EC 1.1.1.265); (R,R)-butanediol dehydrogenase (EC 1.1.1.4); alcohol dehydrogenase [NAD(P)+] (EC 1.1.1.71)
   note: natural substrates
   ids: MetaCyc RXN-13103; BRENDA BS165078,BS439533_WOP
104. furaldehyde + NADH = furfuryl alcohol + NAD+
   enzyme:  (EC 1.1.1); alcohol dehydrogenase (EC 1.1.1.1); alcohol dehydrogenase (NADP+) (EC 1.1.1.2); 3-methylbutanal reductase (EC 1.1.1.265); (R,R)-butanediol dehydrogenase (EC 1.1.1.4); D-xylose reductase (NADPH) (EC 1.1.1.431); aryl-alcohol dehydrogenase (EC 1.1.1.90)
   note: natural substrates
   ids: MetaCyc RXN-13099,RXN-13103_WOP; BRENDA BS165078_WOP
105. (E)-hex-2-en-1-ol + NAD+ = (E)-hex-2-en-1-one + NADH
   enzyme: alcohol dehydrogenase (EC 1.1.1.1)
   note: natural substrates
   ids: MetaCyc RXN-1348; BRENDA BS186876
106. 13-cis-retinol + NAD+ = 13-cis-retinal + NADH
   enzyme:  (EC 1.1.1); alcohol dehydrogenase (EC 1.1.1.1); all-trans-retinol dehydrogenase (NAD+) (EC 1.1.1.105); 11-cis-retinol dehydrogenase (EC 1.1.1.315)
   note: natural substrates
   ids: MetaCyc RXN-12577; SABIO-RK 8022; BRENDA BS186929
107. 4-nitrobenzaldehyde + NADPH = 4-nitrobenzyl alcohol + NADP+
   enzyme: indanol dehydrogenase (EC 1.1.1.112); 3beta-hydroxy-DELTA5-steroid dehydrogenase (EC 1.1.1.145); 20alpha-hydroxysteroid dehydrogenase (EC 1.1.1.149); sepiapterin reductase (L-erythro-7,8-dihydrobiopterin forming) (EC 1.1.1.153); carbonyl reductase (NADPH) (EC 1.1.1.184); prostaglandin-F synthase (EC 1.1.1.188); glucuronate reductase (EC 1.1.1.19); alcohol dehydrogenase (NADP+) (EC 1.1.1.2); 3(or 17)alpha-hydroxysteroid dehydrogenase (EC 1.1.1.209); aldose reductase (EC 1.1.1.21); 3alpha-hydroxysteroid 3-dehydrogenase (Re-specific) (EC 1.1.1.213); 6-pyruvoyltetrahydropterin 2'-reductase (EC 1.1.1.220); 2,5-didehydrogluconate reductase (2-dehydro-D-gluconate-forming) (EC 1.1.1.274); methylglyoxal reductase (NADPH) (EC 1.1.1.283); 3alpha-hydroxysteroid 3-dehydrogenase (EC 1.1.1.357); 3alpha-hydroxysteroid 3-dehydrogenase (Si-specific) (EC 1.1.1.50); 3alpha(or 20beta)-hydroxysteroid dehydrogenase (EC 1.1.1.53); 17beta-estradiol 17-dehydrogenase (EC 1.1.1.62); pyridoxine 4-dehydrogenase (EC 1.1.1.65); glycerol dehydrogenase (NADP+) (EC 1.1.1.72); aryl-alcohol dehydrogenase (NADP+) (EC 1.1.1.91)
   note: natural substrates
   ids: MetaCyc RXN0-5141; SABIO-RK 6758; BRENDA BS187011
108. chenodeoxycholic acid + NADP+ = 7alpha-hydroxy-3-oxo-5beta-cholan-24-oic acid + NADPH
   enzyme: indanol dehydrogenase (EC 1.1.1.112); 3alpha-hydroxycholanate dehydrogenase (NADP+) (EC 1.1.1.392); 3alpha-hydroxysteroid 3-dehydrogenase (Si-specific) (EC 1.1.1.50)
   note: natural substrates
   ids: MetaCyc RXN-17413; BRENDA BS187020
109. 5beta-pregnane-3alpha-ol-20-one + NADPH + H+ = 5beta-pregnan-3alpha,20-alpha-diol + NADP+
   enzyme: indanol dehydrogenase (EC 1.1.1.112); 20alpha-hydroxysteroid dehydrogenase (EC 1.1.1.149); 3alpha-hydroxysteroid 3-dehydrogenase (EC 1.1.1.357)
   note: natural substrates
   ids: MetaCyc RXN-21986; SABIO-RK 10717; BRENDA BS187023
110. prostaglandin A1 + NAD+ = 15-ketoprostaglandin A1 + NADH + H+
   enzyme: 15-hydroxyprostaglandin dehydrogenase (NAD+) (EC 1.1.1.141)
   note: natural substrates
   ids: MetaCyc RXN-22264; BRENDA BS187207
111. cortisol + NADH = 20alpha-dihydrocortisol + NAD+
   enzyme:  (EC 1.1.1); 20alpha-hydroxysteroid dehydrogenase (EC 1.1.1.149)
   note: natural substrates
   ids: MetaCyc RXN-15357; BRENDA BS187282
112. diacetyl + NADPH = acetoin + NADP+
   enzyme:  (EC 1.1.1); L-xylulose reductase (EC 1.1.1.10); sepiapterin reductase (L-erythro-7,8-dihydrobiopterin forming) (EC 1.1.1.153); glycerol 2-dehydrogenase (NADP+) (EC 1.1.1.156); erythrulose reductase (EC 1.1.1.162); carbonyl reductase (NADPH) (EC 1.1.1.184); alcohol dehydrogenase (NADP+) (EC 1.1.1.2); aldose reductase (EC 1.1.1.21); 3alpha-hydroxysteroid 3-dehydrogenase (Re-specific) (EC 1.1.1.213); 1,5-anhydro-D-fructose reductase (1,5-anhydro-D-mannitol-forming) (EC 1.1.1.292); D-arabinose 1-dehydrogenase (NADP+) (EC 1.1.1.427); 3alpha-hydroxysteroid 3-dehydrogenase (Si-specific) (EC 1.1.1.50); alcohol dehydrogenase [NAD(P)+] (EC 1.1.1.71); glycerol dehydrogenase (NADP+) (EC 1.1.1.72); hydroxypyruvate reductase (EC 1.1.1.81)
   note: natural substrates
   ids: MetaCyc ACETOINDEHYDROG-A-RXN; SABIO-RK 7997; BRENDA BS187375
113. 1,4-butanediol + NAD+ = 1-hydroxy-4-butanal + NADH
   enzyme:  (EC 1.1.1); 2-alkyn-1-ol dehydrogenase (EC 1.1.1.165); 1,3-propanediol dehydrogenase (EC 1.1.1.202)
   note: natural substrates
   ids: MetaCyc RXN-12595_WOP; BRENDA BS187392
114. 3beta-hydroxy-4alpha-methyl-5alpha-cholest-7-ene-4beta-carboxylate + NAD+ = 4alpha-methyl-5alpha-cholest-7-en-3-one + CO2 + NADH
   enzyme: 3beta-hydroxysteroid-4alpha-carboxylate 3-dehydrogenase (decarboxylating) (EC 1.1.1.170); 3beta-hydroxysteroid-4beta-carboxylate 3-dehydrogenase (decarboxylating) (EC 1.1.1.417)
   note: natural substrates
   ids: MetaCyc RXN-20100_WOP; BRENDA BS187420
115. (-)-endo-fenchol + NAD+ = (+)-fenchone + NADH + H+
   enzyme: (+)-borneol dehydrogenase (EC 1.1.1.198); (-)-endo-fenchol dehydrogenase (EC 1.1.1.322)
   note: natural substrates
   ids: MetaCyc RXN-12955_WOP; BRENDA BR50012_WOP,BS187492
116. 4-hydroxy-3-methoxybenzyl alcohol + NADP+ = 4-hydroxy-3-methoxybenzaldehyde + NADPH
   enzyme: alcohol dehydrogenase (NADP+) (EC 1.1.1.2); aryl-alcohol dehydrogenase (NADP+) (EC 1.1.1.91)
   note: natural substrates
   ids: MetaCyc RXN-21347; BRENDA BS187528
117. 2-methyl-1-propanol + NADP+ = 2-methylpropanal + NADPH
   enzyme:  (EC 1.1.1); alcohol dehydrogenase (EC 1.1.1.1); alcohol dehydrogenase (NADP+) (EC 1.1.1.2); aldose reductase (EC 1.1.1.21); glycerol dehydrogenase (NADP+) (EC 1.1.1.72)
   note: natural substrates
   ids: MetaCyc RXN0-7119; SABIO-RK 10797; BRENDA BS187597